GINsim logical model, repository ozlembahar/devo-logic: markers


Species
- Hh: levels 0-1; fixed
- Patched: symbol Ptc; levels 0-1. ﻿Hidalgo, A. and Ingham, P. (1990). Cell patterning in the Drosophila segment: spatial regulation of the segment polarity gene patched. Development 110, 291-301   In the embryo, the distribution of Hh is regulated by the receptor Patched (Ptc).  In the absence of Hh binding, Ptc suppresses the function of Smoothened (Smo) (Taipale et al., 2002).  ﻿Although Ptc represses gsb expression in row 4 cells, this regulatory interaction is absent in row 5 cells and both genes are expressed.  ﻿Although Ptc represses gsbexpression in row 4 cells, this regulatory interaction is absent in row 5 cells and b
- Smo: levels 0-1
- Pka: levels 0-1
- Ci: symbol Ci_act; levels 0-1. Cubitus interruptus (Ci) is the downstream transcription factor of Hh signalling (Hosono et al., 2003).  Ci exists in an activatory and an inhbitory forms.  Th node Ci here represents the activatory form. Hh signalling prmotes promotes the development of VM and FB via Ci (Azpiazu et al., 1996 ; Reichmann et al.,1998).
- Ci: symbol Ci_rep; levels 0-1. Cubitus interruptus (Ci) is the downstream transcription factor of Hh signalling (Hosono et al., 2003).  Ci exists in an activatory and an inhbitory forms.  Th node Ci here represents the activatory form. Hh signalling prmotes promotes the development of VM and FB via Ci (Azpiazu et al., 1996 ; Reichmann et al.,1998).
- Wg: levels 0-1; fixed
- Fz: levels 0-1
- Arm: levels 0-1
- Pan: levels 0-1
- Epidermal growth factor receptor: symbol Egfr; levels 0-1; fixed. DER (Drosophila Epidermal growth factor Receptor homolog), has been shown to fulfill multiple roles during  development. In the embryo, it plays a role in the establishment of ventral ectodermal fates and differentiation of the midline glial cells (Raz and Shilo, 1991, 1992), Malpighian tubule development (Baumann and Skaer, 1993), germ-band retraction, and head development (Schejter and Shilo, 1989; Clifford and Schiipbach 1990).  During imaginal disc development, DER was shown to be essential for the proliferation of disc cells (Clifford and  Schfpbach, 1990), vein and bristle formation in t
- Rolled or MAPK, dpERK: symbol Rl; levels 0-1. Rolled (RL) is essential to the proper functioning of the RAS signalling pathway. After phosphorylation by  DSOR1 and translocation in the nucleus, RL phosphorylates PNT, enabling it to activate pathway target genes.   Cells with a loss of function in rolled, as expected, produce the same cell-death phenotype as seen in an EGF loss of function [43]
- Pointed: symbol Pnt; levels 0-1
- pGro: levels 0-1
- Gro: levels 0-1
- wg: levels 0-1. ﻿Li, X,, and Nol], M. (2993). Role of the goosebezry gene in Drosw~hila ernbryos: Maintenance of wiug/es's expression by a wingles.~-gooseb¢r±y autoregulatory loop. EMBO [ 12, 4499-- 4509.
- en: levels 0-1
- hh: levels 0-1. Hh plays role in delimination of row 6 NBs.()
- gsb: levels 0-1. ﻿Although Ptc represses gsbexpression in row 4 cells, this regulatory interaction is absent in row 5 cells and both genes are expressed (Bhat,1999)  ﻿hat NB 7-3 formation, as opposed to formation of NB 6-4, requires the absence of Gsb, which is inhibited by Nkd function.  ﻿Embryos lacking gooseberry func- tion have a transformation of row 5 into row 3 neuroec- toderm and neuroblast identity, whereas misexpression of gooseberry results in the converse row 3 to row 5 transformation (Zhang et al. 1994; Skeath et al. 1995).  ﻿wg is known to depend on prd in the odd-numhered stripes, whereas it dep
- vnd: levels 0-1. ﻿﻿vnd begins to exert its influence on Nb specification as early as the proneural cluster ﻿stage as, in addition to activation of AS-C (Skeath et al. 1994), it also controls activation of two other genes, hkb and svp, in the proneural clusters. In   We find that in vnd embryos, intermediate column markers are ectopically expressed in the ventral column. Ind is detected in both ventral and intermediate column neuroectoderm (Fig. 3B; Table 1) and neuroblasts (Fig. 3E; Table 1), although because some ventral neuroblasts do not form in vnd embryos, the intermediate column neu- roblasts often shift
- ind: levels 0-1
- msh: levels 0-1. ﻿where the msh domain is patterned due to repression of dpp  Transient: The initial msh expression in the dorsal neuroectoderm was transient and largely disappeared by late stage 9  ﻿Strong repression of ind in dorsal neuro- ectodermal cells near the epidermal source of Dpp relieves Ind-dependent repression ofmsh in adorsal-most stripe ofneuroectodermal cells. Con- sistent with these genetic findings, biochemical studies have identified SEs mediating BMP re- pression in cis-regulatory modules (CRMs) of the msh versus ind genes. Mad/Med/Shn complexes bind with higher affinity to an SE site in t
- svp: levels 0-1. ﻿vnd controls activation of two other genes, hkb and svp, in the proneural clusters doi:10.1101/gad.12.22.3613Genes & Dev. 1998. 12: 3613-3624Cold Spring Harbor Laboratory Press ﻿normal svp expression is lack- ing in the mutant in the ventral proneural cluster c5-2 (A,B), also lacking is a svp- expressing Nb 5-2 (C,D); at stage 10, all the svp-expressing ventral Nbs 4-1, 5-2, and 7-1 are missing (E,F).
- ac: levels 0-1. ﻿﻿﻿Achaete (Ac) is repressed in the neurecto- derm and neuroblasts by Ind. We find that the ac protein is first expressed in a segmentally repeating pattern of clusters of 5-7 ectodermal cells arranged in columns along the ventral neuroectoderm. Even though 5-7 cells initially express ac protein only one, the NB, retains ac protein expression, while the other cells rapidly lose ac protein expression.    Genetic interaction and molecular experiments indicate that Dichaete and Ind phys- ically interact and bind to the ac enhancer to repress ac ex- pression in the intermediate column (Zhao and Sk
- hkb: levels 0-1. vnd controls activation of two other genes, hkb and svp, in the proneural clusters  ﻿The hkb gene is expressed in eight NBs from rows 1, 2, 4, 5, and 7, and earlier in the corresponding neuroectodermal cells (McDonald and Doe 1997); Hkb, a TF, is required for a variety ofdifferentiated neuronal properties, including axon guidance and neurotransmitter synthesis.   ﻿Both Wg and Hh activate hkb expression in the neuroectoderm and NBs, and multiple re- pressors act to restrict its expression. En is expressed in neuro- ectodermal rows 6/7 and partially represses hkb expression in those rows; Gsb is
- NB5_6: levels 0-1
- NB5_3: levels 0-1. ﻿Loss of ind function results in loss of intermediate-column neuroblasts and intermediate-column-derived neurons
- NB5_2: levels 0-1
- NB7_4: levels 0-1. Beginning at stage 10, msh expression was re-initiated in many dorsal S3-S5 NBs and their putative neuroectodermal proneural clusters
- NB7_1: levels 0-1. ﻿Targeted ectopic expression of Vnd promotes ventral-like fates in intermediate and dorsal Nbs and in their progeny
- odd: levels 0-1
- runt: levels 0-1
- eve: levels 0-1
- mirr: levels 0-1; fixed
- NB1_1: levels 0-1. ﻿Loss of ind function results in loss of intermediate-column neuroblasts and intermediate-column-derived neurons
- NB3_2: levels 0-1. ﻿Loss of ind function results in loss of intermediate-column neuroblasts and intermediate-column-derived neurons
- NB2_5: levels 0-1. ﻿Loss of ind function results in loss of intermediate-column neuroblasts and intermediate-column-derived neurons
- NB3_5: levels 0-1

Logical rules
- Patched: level 1 if not Hh; otherwise 0
   inputs: Hh (inhibits)
   PMID 12192414
- Smo: level 1 if not Ptc; otherwise 0
   inputs: Patched (inhibits)
- Pka: level 1 if not Smo; otherwise 0
   inputs: Smo (inhibits)
- Ci (Ci_act): level 1 if Smo and not en; otherwise 0
   inputs: Smo (activates), en (inhibits)
   PMID 8985186, PMID 9435291
- Ci (Ci_rep): level 1 if Pka and not en; otherwise 0
   inputs: Pka (activates), en (inhibits)
   PMID 8985186, PMID 9435291
- Fz: level 1 if Wg; otherwise 0
   inputs: Wg (activates)
- Arm: level 1 if Fz; otherwise 0
   inputs: Fz (activates)
- Pan: level 1 if Arm; otherwise 0
   inputs: Arm (activates)
- Rolled or MAPK, dpERK: level 1 if Egfr; otherwise 0
   inputs: Epidermal growth factor receptor (activates)
   PMID 16600911
- Pointed: level 1 if Rl; otherwise 0
   inputs: Rolled or MAPK, dpERK (activates)
- pGro: level 1 if Rl or pGro; otherwise 0
   inputs: pGro (activates), Rolled or MAPK, dpERK (activates)
- Gro: level 1 if not pGro; otherwise 0
   inputs: pGro (inhibits)
- wg: level 1 if (Ci_act and not Ci_rep) or (Ci_act and not Ci_rep and gsb); otherwise 0
   inputs: Ci (Ci_rep) (inhibits), gsb (activates), Ci (Ci_act) (activates)
- en: level 1 if Pan and not runt; otherwise 0
   inputs: runt (inhibits), Pan (activates)
- hh: level 1 if en and not Ci_rep; otherwise 0
   inputs: en (activates), Ci (Ci_rep) (inhibits)
- gsb: level 1 if wg or not Ptc; otherwise 0
   inputs: wg (activates), Patched (inhibits)
- vnd: level 1 if Pnt and not ind; otherwise 0
   inputs: Pointed (activates), ind (inhibits)
- ind: level 1 if not vnd and not Gro; otherwise 0
   inputs: vnd (inhibits), Gro (inhibits)
- msh: level 1 if not vnd and not ind; otherwise 0
   inputs: vnd (inhibits), ind (inhibits)
- svp: level 1 if vnd; otherwise 0
   inputs: vnd (activates)
- ac: level 1 if not ind and (vnd or Arm); otherwise 0
   inputs: vnd (activates), Arm (activates), ind (inhibits)
- hkb: level 1 if not gsb and not en and vnd; otherwise 0
   inputs: en (inhibits), vnd (activates), gsb (inhibits)
- NB5_6: level 1 if wg and gsb; otherwise 0
   inputs: wg (activates), gsb (activates)
- NB5_3: level 1 if wg and ind and gsb; otherwise 0
   inputs: wg (activates), gsb (activates), ind (activates)
- NB5_2: level 1 if wg and vnd and gsb and svp; otherwise 0
   inputs: svp (activates), vnd (activates), wg (activates), gsb (activates)
- NB7_4: level 1 if en and ac; otherwise 0
   inputs: ac (activates), en (activates)
- NB7_1: level 1 if en and vnd and gsb and ac; otherwise 0
   inputs: ac (activates), en (activates), vnd (activates), gsb (activates)
- odd: level 1 if not eve; otherwise 0
   inputs: eve (inhibits)
- runt: level 1 if not odd; otherwise 0
   inputs: odd (inhibits)
- eve: level 1 if not runt; otherwise 0
   inputs: runt (inhibits)
- NB1_1: level 1 if odd and runt; otherwise 0
   inputs: runt (activates), odd (activates)
- NB3_2: level 1 if ind and mirr; otherwise 0
   inputs: ind (activates), mirr (activates)
- NB2_5: level 1 if odd and mirr; otherwise 0
   inputs: odd (activates), mirr (activates)
- NB3_5: level 1 if ac; otherwise 0
   inputs: ac (activates)